Pathway: pyridoxine 5'-phosphate biosynthesis
Organism: Magnetococcus marinus (strain ATCC BAA-1437 / JCM 17883 / MC-1)

Class: Cofactor biosynthesis

Sub-pathway: pyridoxine 5'-phosphate from D-erythrose 4-phosphate
Step 5 of 5: Pyridoxine 5'-phosphate synthase, gene pdxJ (Mmc1_1860), UniProt A0L8S5, EC 2.6.99.2
  3-amino-2-oxopropyl phosphate + 1-deoxy-D-xylulose 5-phosphate = pyridoxine 5'-phosphate + phosphate + 2 H2O + H(+) [RHEA:15265]
  Location: Cytoplasm
  Evidence for the pathway: by sequence model
